Anaplerotic Reactions in Plasmodium knowlesi strain H
Subsystem of iAM_Pk459, a genome-scale metabolic model of Plasmodium knowlesi strain H. It holds 4 reactions and 6 genes.
The model file names no subsystems; reactions are grouped by the subsystem or pathway that their identifiers have in BiGG, VMH, KEGG or MetaCyc, so a group may be only a fragment of its pathway.

reaction | equation | compartment | EC | gene rule | PMID
PPA: Inorganic diphosphatase | H2O + Diphosphate → H+ + 2 Phosphate | cytosol | 3.6.1.1 | PKNH_0825800 or (PKNH_1225000 or PKNH_1454900) or (PKNH_1225000 or PKNH_1454900) | -
PPA2: Inorganic triphosphatase | H2O + Inorganic triphosphate → H+ + Phosphate + Diphosphate | cytosol | 3.6.1.25 | PKNH_1356100 | -
PPC: Phosphoenolpyruvate carboxylase | CO2 + H2O + Phosphoenolpyruvate → H+ + Oxaloacetate + Phosphate | cytosol | 4.1.1.31 | PKNH_1332000 | -
PPCK: Phosphoenolpyruvate carboxykinase | ATP + Oxaloacetate → ADP + CO2 + Phosphoenolpyruvate | cytosol | 4.1.1.49 | PKNH_1258600 | -

Genes: PKNH_0825800, PKNH_1225000, PKNH_1454900, PKNH_1356100, PKNH_1332000, PKNH_1258600